Organism: Homo sapiens

Steps (the source gives no order; links and order are inferred where one step's product is used by another):

(1)
Equation: IL8/CXCR2 {active, form 2} => IL8/CXCR2 {active, form 1}
Compartment: integral to membrane
Where:
  IL8/CXCR2 {active, form 2} = complex of CXCR2, IL8 (CXCL8)
  IL8/CXCR2 {active, form 1} = complex of IL8 (CXCL8), CXCR2 {O-phospho-L-serine at 347, O-phospho-L-serine at 351, O-phospho-L-serine at 352, O-phospho-L-serine at 353}
Evidence (PubMed): 9079638, 12626541
Followed by: step 2

(2) Complex assembly
Equation: IL8/CXCR2 {active, form 1} [integral to membrane] + beta Arrestin1-2 + AP-2 adaptor complex => IL8/CXCR2/beta Arrestin1-2/AP-2 {active} [integral to membrane]
Where:
  beta Arrestin1-2 = any of beta Arrestin2 (ARRB2), beta Arrestin1 (ARRB1)
  IL8/CXCR2/beta Arrestin1-2/AP-2 {active} = complex of beta Arrestin1-2, IL8 (CXCL8), CXCR2 {O-phospho-L-serine at 347, O-phospho-L-serine at 351, O-phospho-L-serine at 352, O-phospho-L-serine at 353}, AP-2 adaptor complex
Evidence (PubMed): 12626541, 16210646, 11170396
Followed by: step 3

(3) Transport
Equation: IL8/CXCR2/beta Arrestin1-2/AP-2 {active} [integral to membrane] => IL8/CXCR2/beta Arrestin1-2/AP-2 {active} [clathrin-coated vesicle]
Catalysed by: DNM1/GTP {active} | RAB5/GTP {active, form 2} [cytoplasm]
Activators (+): the process receptor internalization
Where:
  DNM1/GTP {active} = complex of DNM1, GTP (MTG1)
  RAB5/GTP {active, form 2} = complex of GTP (MTG1), RAB5 (RAB5A)
Evidence (PubMed): 8702597, 15028716, 12626541, 10196223, 17204468, 9726994, 12411301, 10623425
Followed by: step 4

(4) Transport
Equation: IL8/CXCR2/beta Arrestin1-2/AP-2 {active} [clathrin-coated vesicle] => IL8/CXCR2/beta Arrestin1-2/AP-2 {active} [early endosome]
Evidence (PubMed): 12411301
Followed by: step 5

(5) Complex assembly
Equation: IL8/CXCR2/beta Arrestin1-2/AP-2 {active} [early endosome] => beta Arrestin1-2 + IL8/CXCR2 {active, form 2} [early endosome] + AP-2 adaptor complex
Catalysed by: PPP2R1A/PPP2CA
Where:
  PPP2R1A/PPP2CA = complex of PPP2CA, PPP2R1A
Evidence (PubMed): 11278485
Followed by: step 6, step 8, step 2

(6) Transport
Equation: IL8/CXCR2 {active, form 2} [early endosome] => IL8/CXCR2 {active, form 2}
Catalysed by: RAB11A/GTP {active}
Where:
  RAB11A/GTP {active} = complex of RAB11A, GTP (MTG1)
Evidence (PubMed): 12411301
Followed by: step 7

(7) Transport
Equation: IL8/CXCR2 {active, form 2} => IL8/CXCR2 {active, form 2} [integral to membrane]
Activators (+): the process actin filament polymerization | the process receptor recycling
Evidence (PubMed): 15028716, 12411301, 10623425, 11145710

(8) Transport
Equation: IL8/CXCR2 {active, form 2} [early endosome] => IL8/CXCR2 {active, form 2} [lysosome]
Catalysed by: RAB7/GTP {active, form 2} [perinuclear region of cytoplasm]
Where:
  RAB7/GTP {active, form 2} = complex of RAB7 (RAB7A), GTP (MTG1)
Evidence (PubMed): 12411301
Followed by: degradation

(9) Complex assembly
Equation: GNAI2/GDP/G beta/gamma {inactive} + IL8/CXCR2 {active, form 2} [integral to membrane] + GTP => GNB1/GNG2 {active} + GDP + IL8/CXCR2 {active, form 2} [integral to membrane] + GNAI2/GTP {active, form 2}
Where:
  GNAI2/GDP/G beta/gamma {inactive} = complex of GNG2, GDP, GNAI2, GNB1
  GNB1/GNG2 {active} = complex of GNG2, GNB1
  GNAI2/GTP {active, form 2} = complex of GNAI2, GTP (MTG1)
Evidence (PubMed): 10188995, 8662698
Followed by: step 10, step 17, step 20, step 12, cAMP biosynthetic process

(10)
Equation: PLC beta 2 (PLCB2) => PLC beta 2 (PLCB2) {active} [plasma membrane]
Catalysed by: GNB1/GNG2 {active}
Evidence (PubMed): 8316840
Followed by: step 11

(11)
Equation: PI-4-5-P2 [plasma membrane] => IP3 + DAG
Catalysed by: PLC beta 2 (PLCB2) {active} [plasma membrane]
Evidence (PubMed): 8316840
Followed by: step 14, step 16

(12)
Equation: PLC beta 3 (PLCB3) => PLC beta 3 (PLCB3) {active} [plasma membrane]
Catalysed by: GNB1/GNG2 {active}
Evidence (PubMed): 10669417
Followed by: step 13

(13)
Equation: PI-4-5-P2 [plasma membrane] => IP3 + DAG
Catalysed by: PLC beta 3 (PLCB3) {active} [plasma membrane]
Evidence (PubMed): 10669417
Followed by: step 14, step 16

(14)
Equation: Classical PKCs => Classical PKCs {active} [plasma membrane]
Catalysed by: DAG | Ca2+ [cytoplasm]
Where:
  Classical PKCs = any of PRKCG, PRKCB1, PRKCB2, PKC alpha (PRKCA)
  Classical PKCs {active} = any of PRKCG, PRKCB1, PRKCB2, PKC alpha (PRKCA)
Evidence (PubMed): 15905535
Followed by: step 15

(15)
Equation: PLD2 => PLD2 {active} [plasma membrane]
Catalysed by: Classical PKCs {active} [plasma membrane]
Evidence (PubMed): 16873675
Followed by: regulation of cell migration

(16) Transport
Equation: Ca2+ => Ca2+ [cytoplasm]
Catalysed by: IP3
Evidence (PubMed): 10188995, 8662698, 7750573, 8702797

(17) Complex assembly
Equation: Hck-Fgr-Lyn + GNAI2/GTP {active, form 2} => GNAI2/GTP/Hck-Fgr-Lyn {active}
Inhibitors (-): the process phosphatidylinositol-4,5-bisphosphate 3-kinase activity
Where:
  Hck-Fgr-Lyn = any of Fgr, Lyn, Hck
  GNAI2/GTP/Hck-Fgr-Lyn {active} = complex of Hck-Fgr-Lyn-active {active}, GNAI2, GTP (MTG1)
  Hck-Fgr-Lyn-active {active} = any of Fgr {active, O4'-phospho-L-tyrosine at 412}, Lyn {active, O4'-phospho-L-tyrosine at 396}, Hck {active, O4'-phospho-L-tyrosine at 410}
Evidence (PubMed): 18662984
Followed by: step 18

(18)
Equation: ELMO1/DOCK2 => ELMO1/DOCK2 {active} [cell leading edge]
Catalysed by: GNAI2/GTP/Hck-Fgr-Lyn {active}
Where:
  ELMO1/DOCK2 = complex of ELMO1, DOCK2
  ELMO1/DOCK2 {active} = complex of DOCK2, ELMO1 {O4'-phospho-L-tyrosine}
Evidence (PubMed): 18662984
Followed by: step 19

(19)
Equation: RAC2/GDP {inactive} + GTP => RAC2/GTP {active} + GDP
Catalysed by: ELMO1/DOCK2 {active} [cell leading edge]
Where:
  RAC2/GDP {inactive} = complex of RAC2, GDP
  RAC2/GTP {active} = complex of GTP, RAC2
Evidence (PubMed): 18662984
Followed by: chemotaxis

(20) Complex assembly
Equation: GNB1/GNG2 {active} + PI3K-gamma/p84 => G beta/gamma/PI3K-gamma/p84 {active} [integral to membrane]
Where:
  PI3K-gamma/p84 = complex of PI3Kgamma (PIK3CG), p84 (PIK3R6)
  G beta/gamma/PI3K-gamma/p84 {active} = complex of PI3Kgamma (PIK3CG), GNG2, p84 (PIK3R6), GNB1
Evidence (PubMed): 18662984, 10669418
Followed by: step 21, step 23, chemotaxis

(21)
Equation: PI-4-5-P2 => PI-3-4-5-P3
Compartment: plasma membrane
Catalysed by: G beta/gamma/PI3K-gamma/p84 {active} [integral to membrane]
Evidence (PubMed): 18662984, 10669418, 16798838
Followed by: step 22

(22) Transport with reaction
Equation: Akt1 [cytoplasm] => Akt1 {active, O-phospho-L-threonine at 308} [plasma membrane]
Catalysed by: PI-3-4-5-P3 [plasma membrane] | PDK1 (PDPK1)
Evidence (PubMed): 16798838
Followed by: chemotaxis

(23) Complex assembly
Equation: Cbl + G beta/gamma/PI3K-gamma/p84 {active} [integral to membrane] => G beta/gamma/PI3K-gamma/p84/CBL {active} [integral to membrane]
Where:
  G beta/gamma/PI3K-gamma/p84/CBL {active} = complex of PI3Kgamma (PIK3CG), GNG2, p84 (PIK3R6), GNB1, Cbl {active, O4'-phospho-L-tyrosine at 700}
Evidence (PubMed): 16798838
Followed by: chemotaxis

(24) Complex assembly
Equation: VASP + IL8/CXCR2 {active, form 2} [integral to membrane] => IL8/CXCR2/VASP {active} [cell leading edge]
Activators (+): the process actin filament polymerization
Where:
  IL8/CXCR2/VASP {active} = complex of CXCR2, IL8 (CXCL8), VASP {O-phospho-L-serine at 157, O-phospho-L-serine at 239, O-phospho-L-threonine at 278}
Evidence (PubMed): 19435808
Followed by: chemotaxis

(25) Complex assembly
Equation: IL8/CXCR2 {active, form 2} [integral to membrane] + GNA15/GDP/G beta/gamma {inactive} + GTP => GDP + IL8/CXCR2 {active, form 2} [integral to membrane] + GNA15/GTP {active} + GNB1/GNG2
Where:
  GNA15/GDP/G beta/gamma {inactive} = complex of GNG2, GNA15, GDP, GNB1
  GNA15/GTP {active} = complex of GNA15, GTP (MTG1)
  GNB1/GNG2 = complex of GNG2, GNB1
Evidence (PubMed): 8316840
Followed by: step 26

(26)
Equation: PLC beta => PLC beta {active} [plasma membrane]
Catalysed by: GNA15/GTP {active}
Where:
  PLC beta = any of PLC beta 3 (PLCB3), PLC beta 2 (PLCB2), PLC beta 1 (PLCB1)
  PLC beta {active} = any of PLC beta 3 (PLCB3), PLC beta 2 (PLCB2), PLC beta 1 (PLCB1)
Evidence (PubMed): 8316840

(27) Complex assembly
Equation: GNA14/GDP/G beta/gamma {inactive} + IL8/CXCR2 {active, form 2} [integral to membrane] + GTP => GDP + IL8/CXCR2 {active, form 2} [integral to membrane] + GNB1/GNG2 + GNA14/GTP {active}
Where:
  GNA14/GDP/G beta/gamma {inactive} = complex of GNG2, GDP, GNB1, GNA14
  GNA14/GTP {active} = complex of GTP (MTG1), GNA14
Evidence (PubMed): 8316840
Followed by: step 28

(28)
Equation: PLC beta => PLC beta {active} [plasma membrane]
Catalysed by: GNA14/GTP {active}
Evidence (PubMed): 8316840

(29) Complex assembly
Equation: IL8 (CXCL8) [extracellular region] + CXCR2 [integral to membrane] => IL8/CXCR2 {active, form 2} [integral to membrane]
Evidence (PubMed): 8626516, 8702798, 1379593

Members (35): AKT1, ARRB1, ARRB2, CBL, CXCL8, CXCR2, DNM1, DOCK2, ELMO1, FGR, GNA14, GNA15, GNAI2, GNB1, GNG2, HCK, LYN, MTG1, PDPK1, PIK3CG, PIK3R6, PLCB1, PLCB2, PLCB3, PLD2, PPP2CA, PPP2R1A, PRKCA, PRKCB, PRKCG, RAB11A, RAB5A, RAB7A, RAC2, VASP

These steps make up the pathway: IL8- and CXCR2-mediated signaling events
NCI-Nature Pathway Interaction Database il8cxcr2_pathway

Outcomes:
- chemotaxis: activators (+): RAC2/GTP {active}
- chemotaxis: activators (+): G beta/gamma/PI3K-gamma/p84 {active}
- chemotaxis: activators (+): IL8/CXCR2/VASP {active}
- chemotaxis: inhibitors (-): G beta/gamma/PI3K-gamma/p84/CBL {active}
- chemotaxis: activators (+): Akt1 {active, O-phospho-L-threonine at 308}
- cAMP biosynthetic process: inhibitors (-): GNAI2/GTP {active, form 2}
- degradation: activators (+): IL8/CXCR2 {active, form 2}
- regulation of cell migration: activators (+): PLD2 {active}